Reaction: L-1-PHOSPHATIDYL-ETHANOLAMINE + H2O = 2-ACYL-GPE + Fatty-Acids
Not balanced or not checked.
Compounds:
- L-1-PHOSPHATIDYL-ETHANOLAMINE (MNXM1108119; seedM:cpd27339), C7H12NO8P*2, charge 0, SMILES [*]C(=O)OC[C@H](COP(=O)([O-])OCC[NH3+])OC([*])=O
- H2O (WATER; mnx:WATER), H2O, charge 0, SMILES [H]O[H]
- 2-ACYL-GPE (MNXM478410; seedM:cpd21851), C6H13NO7P*, charge 0, SMILES [*]C(=O)O[C@H](CO)COP(=O)([O-])OCC[NH3+]
- Fatty-Acids (MNXM728578; seedM:cpd27058), CHO2*, charge 0, SMILES [*]C(=O)O[H]

The same reaction in each source database:
- ModelSEED: H2O + L-1-PHOSPHATIDYL-ETHANOLAMINE = H+ + 2-ACYL-GPE + Fatty-Acids

Names: RXN0-6952.c; RXN0-6952.e; RXN0-6952.p; RXN0-6952.d; phospholipase A1
EC numbers: 3.1.1.32 (phospholipase A1)
Source identifiers: ModelSEED rxn26466, ModelSEED rxn26467, ModelSEED rxn26468, ModelSEED rxn37818
MetaNetX MNXR177758
